MIBiG BGC0002231: fusaric acid

Organism: Fusarium verticillioides 7600 (NCBI taxon 334819)
Biosynthetic class: PKS; NRPS, Type I
Locus: CM000580.1, positions 786581-802994. Evidence linking the locus to the compound: Heterologous expression
Annotation: completeness unknown, quality questionable, entry retired (Duplicate of BGC0001190).

Compounds
fusaric acid: SMILES CCCCC1=CN=C(C(=O)O)C=C1; database ids npatlas:NPA019642, pubchem:3442, lotus:Q905703

References: PMID 33155797

See also: BGC0001190